NDUFA5
Organism: Homo sapiens
Identifier: Q16718
Protein name: NADH dehydrogenase [ubiquinone] 1 alpha subcomplex subunit 5

Regulation collected from pathway and interaction resources:
1. AR (Androgen receptor) regulates transcription of NDUFA5 [HTRIdb; PMID 20610535]
2. FOXP3 (Forkhead box protein P3) regulates transcription of NDUFA5 [HTRIdb; PMID 20554955]
3. Binding partners, no direction known: DAZAP2 [HPRD, SPIKE; PMID 16189514, 16713569]; NDUFB1 [HPRD, SPIKE; PMID 16189514]

Intercellular roles and location: intracellular